# beta-colubrine 11-hydroxylase
KEGG ortholog K27788
EC: 1.14.14.190

[Reactions catalysed]
beta-Colubrine + [Reduced NADPH---hemoprotein reductase] + Oxygen <=> 11-Demethylbrucine + [Oxidized NADPH---hemoprotein reductase] + H2O (R13340)

[Pathways]
Indole alkaloid biosynthesis (map00901)
Metabolic pathways (map01100)
Biosynthesis of secondary metabolites (map01110)

[Functional classification]
Enzymes > 1. Oxidoreductases > 1.14  Acting on paired donors, with incorporation or reduction of molecular oxygen > 1.14.14  With reduced flavin or flavoprotein as one donor, and incorporation of one atom of oxygen into the other donor > 1.14.14.190  beta-colubrine 11-hydroxylase

[References]
Hong B et al. Biosynthesis of strychnine. Nature 607:617-622 (2022) doi:10.1038/s41586-022-04950-4
